Kinetic measurements of one enzymatic reaction
Kluyveromyces marxianus: NAD(P)H dehydrogenase (quinone) (EC 1.6.5.2), QOR (Q8NJJ9). Source: Molecular cloning and characterization of an NADPH quinone oxidoreductase from Kluyveromyces marxianus (PMID 14536026).
  - forward direction; rate law Michaelis-Menten; recombinant; pH 6.5, 25 °C; Km(2,3-Dichloro-5,6-dicyano-1,4-benzoquinone) 0.2982 M, kcat/Km(2,3-Dichloro-5,6-dicyano-1,4-benzoquinone) 29 M^-1 s^-1, kcat 8.667 s^-1, concentration(NADPH) 0.0002 M

Reaction: H+ + NADPH + 2,3-Dichloro-5,6-dicyano-1,4-benzoquinone <-> NADP+ + 2,3-Dichloro-5,6-dicyanohydroquinone (SABIO-RK)